Urea cycle
Organism: Homo sapiens
Source: UniProt keyword, keyword

Members (7):
1. ARG1, ARG2, ASL, ASS1, CPS1, NAGS, OTC